Ortholog: zinc finger protein 644
KEGG ortholog K24374
Symbol: ZNF644

Diseases:
  Myopia (H02041)

Functional classification:
  KEGG Orthology (KO) > Brite Hierarchies > Protein families: genetic information processing > Transcription factors
  Transcription factors > Eukaryotic type > Zinc finger > Cys2His2 others

Genes in model organisms:
  Homo sapiens (human): ZNF644
  Mus musculus (house mouse): Zfp644
  Rattus norvegicus (rat): Zfp644
  Danio rerio (zebrafish): znf644a, znf644b

References:
  Bian C et al. The zinc finger proteins ZNF644 and WIZ regulate the G9a/GLP complex for gene repression. Elife 4:e05606 (2015) doi:10.7554/eLife.05606
